Caption: Signaling cascades of the RP regulation. (A) Pathway diagram of the signaling cascades. There are two positive-feedback pathways (α, β) and two feedforward inhibitory pathways for CaMKII activation (γ, δ). (B) Schematic representation of positive-feedback system of CaMKII (marked ‘α' in A). After activation by Ca2+/CaM binding, CaMKII autophosphorylates Thr286/287 and Thr305/306 (marked by *). Phosphorylation of Thr286/287 maintains the enzymatic activity without Ca2+/CaM. (C) Phosphorylation of PDE1 by CaMKII forms a positive-feedback loop (marked ‘β' in A). CaMKII-mediated phosphorylation of PDE1 reduces the affinity to Ca2+/CaM. As a result, PDE activity is reduced, leading to augmentation of PKA activity. As PKA activity indirectly supports CaMKII activity, reduced PDE1 activity contributes to CaMKII activation.
Paper: Prediction and validation of a mechanism to control the threshold for inhibitory synaptic plasticity. Yuichi Kitagawa, et al. Mol Syst Biol. 2009;5:280-280. PMC2710870, F1
Pathway figure: Signaling cascades of the RP regulation
